MNXR186377: reaction in the MetaNetX namespace

Reaction: Protein-5-hydroxy-L-lysine (MNXM1091387) + O2 (MNXM735438) + H2O (WATER) = H(+) (MNXM1) + NH4(+) (MNXM729302) + H2O2 (MNXM732620) + a [protein]-(S)-2-amino-5-hydroxy-6-oxohexanoate (MNXM744008)
Mass and charge balanced.
Compounds:
- Protein-5-hydroxy-L-lysine (MNXM1091387; seedM:cpd36318), C6H14N2O2*2, charge 2, SMILES [*][NH2+][C@@H](CCC(O)C[NH3+])C([*])=O
- O2 (MNXM735438; chebi:15379), O2, charge 0, SMILES O=O
- H2O (WATER; mnx:WATER), H2O, charge 0, SMILES [H]O[H]
- H(+) (MNXM1; mnx:PROTON), H, charge 1, SMILES [H+]
- NH4(+) (MNXM729302; chebi:28938), H4N, charge 1, SMILES [H][N+]([H])([H])[H]
- H2O2 (MNXM732620; chebi:16240), H2O2, charge 0, SMILES [H]OO[H]
- a [protein]-(S)-2-amino-5-hydroxy-6-oxohexanoate (MNXM744008; metacycM:Protein-2-amino-5-hydroxy-6-oxohexanoate), C6H9NO3*2, charge 0, SMILES [*]N[C@@H](CCC(O)C=O)C([*])=O

The same reaction in each source database:
- ModelSEED rxn45583: H2O + O2 + Protein-5-hydroxy-L-lysine = NH3 + H2O2 + Protein-2-amino-5-hydroxy-6-oxohexanoate
